Reaction: 2 butanal = butan-1-ol + butanoate
Not balanced or not checked.

The same reaction in each source database:
- SABIO-RK: 2 Butanal = Butanoate + 1-Butanol

Names: formaldehyde dismutase
EC numbers: 1.2.98.1 (formaldehyde dismutase)
Source identifiers: SABIO-RK 7325
MetaNetX MNXR133370
